Relations between molecules in a Homo sapiens pathway from PathBank.
Pathway Commons derived these pairs by rule from the database's reactions. Any PMIDs belong to those reactions, and may not test the pair.

histamine affects HRH1 [PMID 2419744, 11238657, 12147327, 16354729, 18360087, 23333628].
1-phosphatidyl-1D-myo-inositol 4,5-bisphosphate is consumed under control of PLCB1 [PMID 11672421, 11752597, 15219998, 15343367, 17376402].
1-phosphatidyl-1D-myo-inositol 4,5-bisphosphate is used to produce 1D-myo-inositol 1,4,5-trisphosphate [PMID 7486687, 10579907, 11399424, 11672421, 11752597, 13678960 and 5 more]; 1,2-diacyl-sn-glycerol.
PLCB1 controls production of 1D-myo-inositol 1,4,5-trisphosphate [PMID 1319997, 1328213, 1708307, 2558572, 3144974, 7683662 and 35 more]; 1,2-diacyl-sn-glycerol [PMID 1333955, 1374290, 1376928, 1599430, 1644792, 1705565 and 20 more].
ITPR1 controls transport of the chemical calcium(2+) [PMID 1693919, 11413485, 12471263, 15545263, 16920709, 17429043 and 5 more].
Found in complexes with one another: GNAQ, GNB1, GNG2, HRH1 [PMID 7972043, 9238069, 10518015, 15004227, 15782186, 16099817 and 3 more].
GNAQ interacts with PLCB1 [PMID 11753430, 12193606, 16754659].
NFKB1 interacts with PRKCB.

Genes (8): GNAQ, GNB1, GNG2, HRH1, ITPR1, NFKB1, PLCB1, PRKCB
Small molecules (5): 1,2-diacyl-sn-glycerol; 1-phosphatidyl-1D-myo-inositol 4,5-bisphosphate; 1D-myo-inositol 1,4,5-trisphosphate; calcium(2+); histamine

Pathway: Rupatadine H1-Antihistamine Action